Causal activity model. Organism: Danio rerio.

1. activity of atat1 [PMID 42034306]
   is causally upstream of or within sensory perception of touch [PMID 42034306]

Gene products: atat1

Model: Touch response regulation enabled by atat1 Drer